Curated chemical-gene interactions, Comparative Toxicogenomics Database
Organism: Rattus norvegicus

Interactions in context:
- [the compound binds to and results in increased activity of 5-HT1B protein] which affects the susceptibility to Cocaine (PMID 19211971)
- N-(3-(2-dimethylamino)ethoxy-4-methoxyphenyl)-2'-methyl-4'-(5-methyl-1,2,4-oxadiazol-3-yl)-(1,1'-biphenyl)-4-carboxamide affects the reaction [[the compound binds to and results in increased activity of 5-HT1B protein] which affects the susceptibility to Cocaine] (PMID 19211971)
- [the compound binds to and results in increased activity of HTR1B protein] which affects the susceptibility to Cocaine (PMID 9822762)

Compound: CP 94253 (MeSH C097067)
